Organism: Homo sapiens
Source: TRRUST v2
Content: regulatory links found by sentence-based text mining and checked by hand

Targets, direction not stated (1):
- IL17RB (interleukin 17 receptor B): PMID 25043012

Transcription factor: MEIS2 (Meis homeobox 2)
